Possible Homo sapiens genes, matched automatically to the figure's text: LPA, AGPAT4, IL1B, FAS, CPT1A, NLRP3, STAT3

Caption: 1) In fatty acid metabolism, LDs and PGE2 are upregulated through ATGL/HSL-FAA, PGE2/EP4 and PGE2/EP1-Fas/FasL to upregulate M2 TAMs and downregulate CD8 + T cells. And upregulation of CPT1A, a key enzyme in fatty acid metabolism, also downregulates T cells and Teffs in two different ways. In sum, the end result of fatty acid metabolism contributes to the immune escape of CRC. 2) Upregulation of cholesterol itself activates the ROS- NLRP3-CCL5-p65/STAT3- CSN5-PD-L1 pathway to directly promote cancer cell growth, and in another way downregulates CD8 + T cells through the rise of PD-L1 and marker 2B4. This is followed by a rise in its product DCA, which in turn downregulates CD8 + T cells, p53 and converts regulatory T cells to proinflammatory one through upregulation of beta-linked proteins in three ways, all of which ultimately promote CRC development. 3) Phospholipids upregulate CD8 + T cells via agpat4/LPA/p38/p65-IL1β/IL-6 upregulation; on the other hand, phospholipids also upregulate M1 macrophage-dependent T-cells via camptothesomes. ultimately phospholipids act as heterodimers in metabolic reprogramming to inhibit CRC. LDs lipid drops; PGE2 prostaglandin E2; CPT1A carnitine palmitoyltransferase 1 A; ATGL adipose triglyceride lipase; HSL hormone-sensitive lipase; DCA deoxycholic acid; LPA lysophosphatidicacid
Paper: The effects of metabolism on the immune microenvironment in colorectal cancer. Xingzhao Chen, et al. Cell Death Discov. 2024;10(NA). PMC10920911, F4
Pathway figure: Lipid metabolic reprogramming on CRC
